MNXR160811: Phosphatidylinositol-4-phosphate 5-phosphatase (18:2(9Z,12Z)/18:2(9Z,12Z))

Reaction: 1-Phosphatidyl-1D-myo-inositol 4,5-bisphosphate(18:2(9Z,12Z)/18:2(9Z,12Z)) + H2O = 1-Phosphatidyl-1D-myo-inositol 4-phosphate(18:2(9Z,12Z)/18:2(9Z,12Z)) + phosphate
Not balanced or not checked.
Compounds:
- 1-Phosphatidyl-1D-myo-inositol 4,5-bisphosphate(18:2(9Z,12Z)/18:2(9Z,12Z)) (MNXM1093654; biggM:pail45p182_9_12)
- H2O (WATER; mnx:WATER), H2O, charge 0, SMILES [H]O[H]
- 1-Phosphatidyl-1D-myo-inositol 4-phosphate(18:2(9Z,12Z)/18:2(9Z,12Z)) (MNXM1093672; biggM:pail4p182_9_12)
- phosphate (MNXM9; chebi:43474), HO4P, charge -2, SMILES [H]OP(=O)([O-])[O-]

The same reaction in each source database:
- BiGG PIP5P_LNA_LNA_c (Phosphatidylinositol-4-phosphate 5-phosphatase (18:2(9Z,12Z)/18:2(9Z,12Z))): Phosphate + 1-Phosphatidyl-1D-myo-inositol 4-phosphate(18:2(9Z,12Z)/18:2(9Z,12Z)) = H2O H2O + 1-Phosphatidyl-1D-myo-inositol 4,5-bisphosphate(18:2(9Z,12Z)/18:2(9Z,12Z))
